Dihydroneopterin phosphate (cpd03521) in ModelSEED biochemistry

formula C9H12N5O7P, charge -2, mass 334.0; SMILES N=c1[nH]c2c(c(=O)[nH]1)N=C([C@H](O)[C@H](O)COP(=O)([O-])[O-])CN2; InChIKey PLSQMGZYOGSOCE-XINAWCOVSA-L

Synonyms: (2R,3S)-3-(2-amino-4-oxo-3,4,7,8-tetrahydropteridin-6-yl)-2,3-dihydroxypropyl phosphate; 2-Amino-4-hydroxy-6-(erythro-1,2,3-trihydroxypropyl)dihydropteridine phosphate; 2-amino-4-hydroxy-6-(erythro-1,2,3-trihydroxypropyl)dihydropteridine phosphate; 7,8-Dihydroneopterin 3'-phosphate; 7,8-dihydro-D-neopterin 3'-phosphate; 7,8-dihydroneopterin 3'-phosphate; Dihydroneopterinmonophosphate; dihydroneopterin 3'-monophosphate

KEGG C05925; MetaCyc DIHYDRONEOPTERIN-P; ChEBI 58762; BiGG dhpmp

Formed in:
- H2O + 7,8-Dihydroneopterin 3'-triphosphate => PPi + H+ + Dihydroneopterin phosphate (rxn03173, EC 3.6.1.-, 3.6.1.67)
- H2O + 7,8-dihydronepterin 2' :3'-cyclicphosphate <=> H+ + Dihydroneopterin phosphate (rxn10490)
- H2O + 7,8-dihydroneopterin 2',3'-cyclic phosphate => H+ + Dihydroneopterin phosphate (rxn22815, EC 3.1.4.56)
- 7,8-Dihydroneopterin 3'-triphosphate => PPi + Dihydroneopterin phosphate (rxn30694)
- 2,5-Diamino-6-(5'-phosphoribosylamino)-4-pyrimidineone => H2O + Dihydroneopterin phosphate (rxn47790, EC 4.2.1.160)
Consumed in:
- H2O + Dihydroneopterin phosphate => Phosphate + Dihydroneopterin (rxn03168, EC 3.6.1.-)
- Formate + Dihydroneopterin phosphate => H2O + GTP (rxn33969, EC 3.5.4.16)
- 2 H2O + Dihydroneopterin phosphate <=> Phosphate + PPi + 7,8-Duhydro-D-neopterin (rxn33970, EC 3.6.1.-)
- Dihydroneopterin phosphate <=> 6-hydroxymethyl dihydropterin + glycolaldehyde phosphate (rxn41024, EC 4.1.2.59)